Organism: Homo sapiens
Source: HGNC, mainclass

Members (113):
- ANAPC7, BBS4, CDC16, CDC23, CDC27, CFAP46, CFAP70, CNOT10, CTR9, DNAAF4, DNAJC3, DNAJC7, EMC2, FIS1, FKBP4, FKBP5, FKBP8, FKBPL, GPSM1, GPSM2, GTF3C3, IFIT1, IFIT1B, IFIT2, IFIT3, IFIT5, IFT56, IFT70A, IFT70B, IFT88, KDM6A, KIFBP, KLC1, KLC2, KLC3, KLC4, NAA16, NASP, NCF2, NPHP3, ODAD4, OGT, PEX5, PEX5L, PPID, PPP5C, RANBP2, RGPD1, RGPD2, RGPD3
- RGPD4, RGPD6, RGPD8, RPAP3, SGTA, SGTB, SH3TC1, SH3TC2, SKIC3, SNX21, SPAG1, SRP72, ST13, STIP1, STUB1, TANC1, TANC2, TMTC1, TMTC2, TMTC3, TMTC4, TOMM34, TOMM70, TRANK1, TRAPPC12, TTC1, TTC12, TTC13, TTC14, TTC16, TTC17, TTC19, TTC21A, TTC21B, TTC22, TTC23, TTC24, TTC27, TTC28, TTC29, TTC3, TTC31, TTC32, TTC33, TTC34, TTC36, TTC38, TTC39A, TTC39B, TTC39C
- TTC4, TTC5, TTC6, TTC7A, TTC7B, TTC8, TTC9, TTC9B, TTC9C, UTY, WDTC1, ZC3H7A, ZC3H7B

Category: Tetratricopeptide repeat domain containing